A lipid-related gene of Homo sapiens (LIPID MAPS Proteome Database).

EC Number: 1.14.21.6
Summary: This gene encodes an enzyme of cholesterol biosynthesis. The encoded protein catalyzes the conversion of lathosterol into 7-dehydrocholesterol. Mutations in this gene have been associated with lathosterolosis. Alternatively spliced transcript variants encoding the same protein have been described. [provided by RefSeq, Jul 2008]
Catalytic Activity: 5-alpha-cholest-7-en-3-beta-ol + NAD(P)H + O(2) = cholesta-5,7-dien-3-beta-ol + NAD(P)(+) + 2 H(2)O.
Cofactor: Name=Fe cation; Xref=ChEBI
Disease: Lathosterolosis (LATHST) [MIM
Function: Catalyzes a dehydrogenation to introduce C5-6 double bond into lathosterol.
Similarity: Belongs to the sterol desaturase family.
Subcellular Location: Endoplasmic reticulum membrane {ECO
Reactome pathways: Activation of gene expression by SREBF (SREBP); Cholesterol biosynthesis
GO function: C-5 sterol desaturase activity (TAS); iron ion binding (IEA); lathosterol oxidase activity (IEA)
GO process: cholesterol biosynthetic process (TAS); cholesterol biosynthetic process via lathosterol (IEA); fatty acid biosynthetic process (IEA); lipid metabolic process (TAS); small molecule metabolic process (TAS)
GO component: endoplasmic reticulum membrane (TAS); integral component of membrane (IEA)
Domains: Fatty_acid_hydroxylase

This is SC5D, sterol-C5-desaturase (Homo sapiens).